# KCNJ12
Organism: Homo sapiens
Protein name: ATP-sensitive inward rectifier potassium channel 12

Ligands in cell-cell communication lists:
Ethanol: listed by MetaLinksDB; metabolite activation; score 786